MNXR181905: aldehyde dehydrogenase [NAD(P)+]

Reaction: (11E,13E)-icosa-11,13-dienoate (MNXM40793) + NADPH (MNXM738702) = abieta-7,13-dien-18-al (MNXM490943) + NADP(+) (MNXM5) + H2O (WATER)
Not balanced or not checked.
Compounds:
- (11E,13E)-icosa-11,13-dienoate (MNXM40793; metacycM:CPD-9842), C20H35O2, charge -1, SMILES CCCCCC/C=C/C=C/CCCCCCCCCC(=O)[O-]
- NADPH (MNXM738702; chebi:57783), C21H26N7O17P3, charge -4, SMILES NC(=O)C1=CN([C@@H]2O[C@H](COP(=O)([O-])OP(=O)([O-])OC[C@H]3O[C@@H](N4C=NC5=C4N=CN=C5N)[C@H](OP(=O)([O-])[O-])[C@@H]3O)[C@@H](O)[C@H]2O)C=CC1
- abieta-7,13-dien-18-al (MNXM490943; chebi:29509), C20H30O, charge 0, SMILES CC(C)C1=CC2=CC[C@@H]3[C@](C)(CCC[C@@]3(C)C=O)[C@H]2CC1
- NADP(+) (MNXM5; chebi:58349), C21H25N7O17P3, charge -3, SMILES NC(=O)C1=CC=C[N+]([C@@H]2O[C@H](COP(=O)([O-])OP(=O)([O-])OC[C@H]3O[C@@H](N4C=NC5=C4N=CN=C5N)[C@H](OP(=O)([O-])[O-])[C@@H]3O)[C@@H](O)[C@H]2O)=C1
- H2O (WATER; mnx:WATER), H2O, charge 0, SMILES [H]O[H]
EC numbers: 1.2.1.5 (aldehyde dehydrogenase [NAD(P)(+)])

The same reaction in each source database:
- ModelSEED rxn36595 (aldehyde dehydrogenase [NAD(P)+]; ALDEHYDE-DEHYDROGENASE-NADORNOP+-RXN.c.metaexp.CPD-8693_CPD-9842_NADP_NADPH; ALDH; aldehyde:NAD(P)+ oxidoreductase): H2O + NADP + 4 H+ + Abietal = NADPH + 11E, 13E-eicosadienoate
